Drug: Rifampin, isoniazid and pyrazinamide
KEGG drug D10210
Also called: Rifater (TN)

Properties:
  Component: Rifampicin, Isoniazid, Pyrazinamide

Efficacy:
  Antibacterial (tuberculostatic)

Diseases:
  Pulmonary tuberculosis

Classification:
  Anatomical Therapeutic Chemical (ATC) classification > J ANTIINFECTIVES FOR SYSTEMIC USE > J04 ANTIMYCOBACTERIALS > J04A DRUGS FOR TREATMENT OF TUBERCULOSIS > J04AM Combinations of drugs for treatment of tuberculosis > J04AM05 Rifampicin, pyrazinamide and isoniazid
  USP drug classification > Antimycobacterials > Antituberculars > Isoniazid/ Pyrazinamide/ Rifampin
  Antimicrobials > Antibacterials > Nucleic acid synthesis inhibitor > Rifamycin
  Pharmacogenomic biomarkers [br08341.html] > Polymorphisms and mutations affecting drug response

Comment:
  ATC code: J04AM05

Cross-references:
  PubChem: 163312241
